MNXR160246: Phosphatidate phosphatase (20:5(5Z,8Z,11Z,14Z,17Z)/18:1(9Z))

Reaction: 1,2-Diacyl-sn-glycerol(20:5(5Z,8Z,11Z,14Z,17Z)/18:1(9Z)) (MNXM1091569) + phosphate (MNXM9) = 1-5,8,11,14,17-eicosapentaenoyl-2-9-octadecenoyl-sn-glycerol-3-phosphate (MNXM1093576) + H2O (WATER)
Not balanced or not checked.
Compounds:
- 1,2-Diacyl-sn-glycerol(20:5(5Z,8Z,11Z,14Z,17Z)/18:1(9Z)) (MNXM1091569; biggM:12dgr205n31819Z)
- phosphate (MNXM9; chebi:43474), HO4P, charge -2, SMILES [H]OP(=O)([O-])[O-]
- 1-5,8,11,14,17-eicosapentaenoyl-2-9-octadecenoyl-sn-glycerol-3-phosphate (MNXM1093576; biggM:pa205n31819Z)
- H2O (WATER; mnx:WATER), H2O, charge 0, SMILES [H]O[H]

The same reaction in each source database:
- BiGG PAPA_EPA_OLE_c (Phosphatidate phosphatase (20:5(5Z,8Z,11Z,14Z,17Z)/18:1(9Z))): Phosphate + 1,2-Diacyl-sn-glycerol(20:5(5Z,8Z,11Z,14Z,17Z)/18:1(9Z)) = H2O H2O + 1-5,8,11,14,17-eicosapentaenoyl-2-9-octadecenoyl-sn-glycerol-3-phosphate
